Data on one enzyme class from the literature (BRENDA) (part 8 of 8)
Reaction: D-glucose 6-phosphate + NADP+ = 6-phospho-D-glucono-1,5-lactone + NADPH + H+
Substrates and products in Arabidopsis thaliana T87: D-glucose 6-phosphate + NADP+ -> D-glucono-1,5-lactone 6-phosphate + NADPH + H+ [Yin 2008]
Natural substrates and products in Corynebacterium glutamicum JHI3-156: D-glucose 6-phosphate + NADP+ -> 6-phospho-D-glucono-1,5-lactone + NADPH + H+ [Shi 2013]
Natural substrates and products in Meyerozyma guilliermondii ATCC 201935: D-glucose 6-phosphate + NADP+ -> 6-phospho-D-glucono-1,5-lactone + NADPH + H+ [Gurpilhares 2015]
Natural substrates and products in Pseudomonas fluorescens NCIMB 10525: D-glucose 6-phosphate + NADP+ => 6-phospho-D-glucono-1,5-lactone + NADPH + H+ [Maleki 2015]
Natural substrates and products in Saccharomyces cerevisiae YPH250: D-glucose 6-phosphate + NADP+ -> 6-phospho-D-glucono-1,5-lactone + NADPH + H+ [Nguyen 2014]
Natural substrates and products in Zymomonas mobilis subsp. mobilis NRRL B-12526: D-glucose 6-phosphate + NADP+ -> 6-phospho-D-glucono-1,5-lactone + NADPH + H+ [Huang 2018]

Natural substrates and products in Pseudomonas sp. W5: D-glucose 6-phosphate + H2O + NADP+ <=> D-gluconate 6-phosphate + NADPH + H+ (product: 6-phosphoglucono-delta-lactone) [Ben-Bassat 1980]

Enzyme: EC 1.1.1.49: glucose-6-phosphate dehydrogenase (NADP+).
Protein in Arabidopsis thaliana T87: G6PD1 (Q43727), G6PD3 (Q8L743), G6PD4 (Q93ZW0), G6PD6 (Q9FJI5), G6PD2 (Q9FY99), G6PD5 (Q9LK23) [Yin 2008]
Protein in Corynebacterium glutamicum JHI3-156: subsp. lactofermentum [Shi 2013]
Protein in Meyerozyma guilliermondii ATCC 201935: studied in [Gurpilhares 2015]
Protein in Pseudomonas fluorescens NCIMB 10525: studied in [Maleki 2015]
Protein in Saccharomyces cerevisiae YPH250: studied in [Nguyen 2014]
Protein in Zymomonas mobilis subsp. mobilis NRRL B-12526: studied in [Huang 2018]
Protein in Priestia megaterium QM Bl551: studied in [Holmes 1970]
Protein in Alburnus tarichi 1811: 1811 [Ciftci 2007]
Protein in Moniliella megachiliensis SN-G42: and strain 124A [Sawada 2009]
Protein in Bacillus licheniformis DW2: studied in [Zhu 2019]
Protein in Saccharomyces cerevisiae BY47420: ZWF1 (P11412) (MATalpha his3DELTA1 leu2DELTA0 lys2DELTA0 ura3DELTA0) [Kwolek-Mirek 2019]

References:
[Ben-Bassat 1980] Ben-Bassat, A.; Goldberg, I. Purification and properties of glucose-6-phosphate dehydrogenase (NADP+/NAD+) and 6-phosphogluconate dehydrogenase (NADP+/NAD+) from methanol-grown Pseudomonas C (1980), Biochim. Biophys. Acta, 611, 1-10.
[Holmes 1970] Holmes, P.K.; Levinson, H.S. Thermal stimulation of Bacillus megaterium glucose-6-phosphate dehydrogenase (1970), Biochem. Biophys. Res. Commun., 38, 143-148.
[Ciftci 2007] Ciftci, M.; Turkoglu, V.; Coban, T.A. Effects of some drugs on hepatic glucose 6-phosphate dehydrogenase activity in Lake Van fish (Chalcalburnus tarischii pallas, 1811) (2007), J. Hazard. Mater., 143, 415-418.
[Yin 2008] Yin, Y.; Ashihara, H. Expression of glucose-6-phosphate dehydrogenase and 6-phosphogluconate dehydrogenase isoform genes in suspension-cultured Arabidopsis thaliana cells (2008), Z. Naturforsch. C, 63, 713-720.
[Sawada 2009] Sawada, K.; Taki, A.; Yamakawa, T.; Seki, M. Key role for transketolase activity in erythritol production by Trichosporonoides megachiliensis SN-G42 (2009), J. Biosci. Bioeng., 108, 385-390.
[Shi 2013] Shi, F.; Li, K.; Huan, X.; Wang, X. Expression of NAD(H) kinase and glucose-6-phosphate dehydrogenase improve NADPH supply and L-isoleucine biosynthesis in Corynebacterium glutamicum ssp. lactofermentum (2013), Appl. Biochem. Biotechnol., 171, 504-521.
[Gurpilhares 2015] Gurpilhares, D.B.; Pessoa, A.; Roberto, I.C. Process integration for the disruption of Candida guilliermondii cultivated in rice straw hydrolysate and recovery of glucose-6-phosphate dehydrogenase by aqueous two-phase systems (2015), Appl. Biochem. Biotechnol., 176, 1596-1612.
[Maleki 2015] Maleki, S.; Maerk, M.; Valla, S.; Ertesvag, H. Mutational analyses of glucose dehydrogenase and glucose-6-phosphate dehydrogenase genes in Pseudomonas fluorescens reveal their effects on growth and alginate production (2015), Appl. Environ. Microbiol., 81, 3349-3356.
[Nguyen 2014] Nguyen, T.T.; Kitajima, S.; Izawa, S. Importance of glucose-6-phosphate dehydrogenase (G6PDH) for vanillin tolerance in Saccharomyces cerevisiae (2014), J. Biosci. Bioeng., 118, 263-269.
[Zhu 2019] Zhu, S.; Cai, D.; Liu, Z.; Zhang, B.; Li, J.; Chen, S.; Ma, X. Enhancement of bacitracin production by NADPH generation via overexpressing glucose-6-phosphate dehydrogenase Zwf in Bacillus licheniformis (2019), Appl. Biochem. Biotechnol., 187, 1502-1514 .
[Huang 2018] Huang, R.; Chen, H.; Zhou, W.; Ma, C.; Zhang, Y. Engineering a thermostable highly active glucose 6-phosphate dehydrogenase and its application to hydrogen production in vitro (2018), Appl. Microbiol. Biotechnol., 102, 3203-3215 .
[Kwolek-Mirek 2019] Kwolek-Mirek, M.; Maslanka, R.; Molon, M. Disorders in NADPH generation via pentose phosphate pathway influence the reproductive potential of the Saccharomyces cerevisiae yeast due to changes in redox status (2019), J. Cell. Biochem., 120, 8521-8533 .